SBML model, repository matthiaskoenig/sbmlutils: Corbit2016_basic_PS.ode

XPP model
This model was converted from XPP ode format to SBML using sbmlutils-0.1.5a6.
### TO RUN: ## In control case, change last table to "conntableF2Mv3.txt" ## set DD = 0 ## In DD case, change last table to "conntableF2MDDv3.txt" ## set DD = 1 ## ## Change "v3" to v1 or v2 to use other connectivity tables ## Table files should be in XPP home directory ## In command line, execute "xppaut Corbit_2016_basic_PS.ode -silent" ## Output will be .dat file with filename specified in option at end of file ## .dat file contains one row for each timestep, with columns "t MV1..40 GV1..8 FV1..8" ## ## Note that initial conditions are set randomly near end of file where ODEs appear
### Connectivity Tables ### table con_m2m conntableM2Mv3.txt table con_g2g conntableG2Gv3.txt table con_f2f conntableF2Fv3.txt table con_m2g conntableM2Gv3.txt table con_g2f conntableG2Fv3.txt table con_f2m conntableF2Mv3.txt
p DD = 0
### Global Functions # Function for steady states - additional "min" parameter acts as partial inactivation INFF(VV,theta,sigma,minx) = minx + (1.0-minx)/(1.0+exp((theta-VV)/sigma))
### MSN's ###
## Time constant calculations # Inc. 1/tadj_fac as necessary for current to adjust to 37 from exp. temp MTADJF(temp0) = Mq10^((Mtemp1-temp0)/10) MTAUF_OMP(V,tau0,Vtau,ktau) = tau0/(exp(-(V-Vtau)/ktau)+exp((V-Vtau)/ktau)) # Constants for temperature adjustment. Temps in C p Mq10 = 2.5 p Mtemp1 = 37
# Capacitance, uF/cm^2 p MCm = 1
## Current values/functions ## # All currents in uA/cm^2 # conductances in mS/cm^2 # potentials in mV # time in ms # Gating IC's rounded to nearest 0.05 to steady state value at given voltage IC, except when noted
## Applied current # Values previously used for excitation; now replaced with passive channel p MIapp = 0
## Leak Current; passive p MV_L = -90 p Mg_leak = .075
## Na Current (exception; also no temp change) p MV_na = 55 p Mg_na = 35
p MVa_m_na = -28, MKa_m_na = 1 p MVb_m_na = -53, MKb_m_na = 18
p MVa_h_na = -51, MKa_h_na = 20 p MVb_h_na = -21, MKb_h_na = 1 p Mph_h_na = 5
Ma_m_na[1..40] = (-0.1*(MV[j]-MVa_m_na)/MKa_m_na/(exp(-0.1*(MV[j]-MVa_m_na)/MKa_m_na)-1)) Mb_m_na[1..40] = 4*exp(-(MV[j]-MVb_m_na)/MKb_m_na) Ma_h_na[1..40] = 0.07*exp(-(MV[j]-MVa_h_na)/MKa_h_na) Mb_h_na[1..40] = 1/(1+exp(-0.1*(MV[j]-MVb_h_na)/MKb_h_na))
Mm_na[1..40] = Ma_m_na[j]/(Ma_m_na[j]+Mb_m_na[j]) aux Mm_naa[1..40] = Mm_na[j]
Mhnf_na[1..40] = Ma_h_na[j]/(Ma_h_na[j]+Mb_h_na[j]) Mh_na[1..40](0) = 1 Mh_na[1..40]' = Mph_h_na*(Ma_h_na[j]*(1-Mh_na[j])-Mb_h_na[j]*Mh_na[j])
## K Current (exception; also no temp change) p MV_k = -90 p Mg_k = 6
p MVa_n_k = -27, MKa_n_k = 1 p MVb_n_k = -37, MKb_n_k = 80 p Mph_n_k = 5
Ma_n_k[1..40] = (-0.01*(MV[j]-MVa_n_k)/MKa_n_k/(exp(-0.1*(MV[j]-MVa_n_k)/MKa_n_k)-1)) Mb_n_k[1..40] = 0.125*exp(-(MV[j]-MVb_n_k)/MKb_n_k) Mnnf_k[1..40] = Ma_n_k[j]/(Ma_n_k[j]+Mb_n_k[j]) Mn_k[1..40](0) = 0 Mn_k[1..40]'=Mph_n_k*(Ma_n_k[j]*(1-Mn_k[j])-Mb_n_k[j]*Mn_k[j])
## Kir Current p MV_kir = -90 p Mg_kir = 0.15
# activation approximately instantaneous; no temp dependence p Mth_m_kir = -100, Mk_m_kir = -10 p MT0_m_kir = .01
MT_m_kir = MT0_m_kir Mmnf_kir[1..40] = INFF(MV[j],Mth_m_kir,Mk_m_kir,0) Mm_kir[1..40](0) = 0 Mm_kir[1..40]' = (Mmnf_kir[j] - Mm_kir[j])/MT_m_kir
## Kaf Current p MV_kaf = -73 p Mg_kaf = .09 p Mtemp_kaf = 22
p Mth_m_kaf = -33.1, Mk_m_kaf = 7.5 p MT0_m_kaf = 1.0
p Mth_h_kaf = -70.4, Mk_h_kaf = -7.6 p MT0_h_kaf = 25.0
MT_m_kaf = MT0_m_kaf/MTADJF(Mtemp_kaf) Mmnf_kaf[1..40] = INFF(MV[j],Mth_m_kaf,Mk_m_kaf,0) Mm_kaf[1..40](0) = 0 Mm_kaf[1..40]' = (Mmnf_kaf[j] - Mm_kaf[j])/MT_m_kaf
MT_h_kaf = MT0_h_kaf/MTADJF(Mtemp_kaf) Mhnf_kaf[1..40] = INFF(MV[j],Mth_h_kaf,Mk_h_kaf,0) Mh_kaf[1..40](0) = .73 Mh_kaf[1..40]' = (Mhnf_kaf[j] - Mh_kaf[j])/MT_h_kaf
# Proportionality constant between m_Kaf ove r m_K aux MK_o_Kaf[1..40] = Mn_k[j]/Mm_Kaf[j] aux MK_m_Kaf[1..40] = Mn_k[j]-Mm_Kaf[j]
## Kas Current p MV_kas = -85 p Mg_kas = .32 p Mtemp_kas = 22
p Mth_m_kas = -25.6, Mk_m_kas = 13.3 p MT0_m_kas = 131.4 p MvT_m_kas = -37.4, MkT_m_kas = 27.3
p Mth_h_kas = -78.8, Mk_h_kas = -10.4 p MvT_h_kas = -38.2, MkT_h_kas = 28
MT_m_kas[1..40] = MTAUF_OMP(MV[j],MT0_m_kas,MvT_m_kas,MkT_m_kas)/MTADJF(Mtemp_kas) Mmnf_kas[1..40] = INFF(MV[j],Mth_m_kas,Mk_m_kas,0) Mm_kas[1..40](0) = 0 Mm_kas[1..40]' = (Mmnf_kas[j] - Mm_kas[j])/MT_m_kas[j]
# exception for h_kas tau MT_h_kas[1..40] = (1790+2930*exp(-((MV[j]-MvT_h_kas)/MkT_h_kas)^2)*((MV[j]-MvT_h_kas)/MkT_h_kas))/MTADJF(Mtemp_kas) Mhnf_kas[1..40] = INFF(MV[j],Mth_h_kas,Mk_h_kas,0) # IC from Mahon code Mh_kas[1..40](0) = .46 Mh_kas[1..40]' = (Mhnf_kas[j] - Mh_kas[j])/MT_h_kas[j]
## Krp Current p MV_krp = -77.5 p Mg_krp = 0.42 p Mtemp_krp = 22
p Mth_m_krp = -13.4, Mk_m_krp = 12.1 p MT0_m_krp = 206.2 p MvT_m_krp = -53.9, MkT_m_krp = 26.5
p Mth_h_krp = -55.0, Mk_h_krp = -19.0 p MvT_h_krp = -38.2, MkT_h_krp = 28
MT_m_krp[1..40] = MTAUF_OMP(MV[j],MT0_m_krp,MvT_m_krp,MkT_m_krp)/MTADJF(Mtemp_krp) Mmnf_krp[1..40] = INFF(MV[j],Mth_m_krp,Mk_m_krp,0) Mm_krp[1..40](0) = 0 Mm_krp[1..40]' = (Mmnf_krp[j] - Mm_krp[j])/MT_m_krp[j]
# exception for h_krp tau MT_h_krp[1..40] = 3*(1790+2930*exp(-((MV[j]-MvT_h_krp)/MkT_h_krp)^2)*((MV[j]-MvT_h_krp)/MkT_h_krp))/MTADJF(Mtemp_krp) Mhnf_krp[1..40] = INFF(MV[j],Mth_h_krp,Mk_h_krp,0) # IC from Mahon code Mh_krp[1..40](0) = .7647 Mh_krp[1..40]' = (Mhnf_krp[j] - Mh_krp[j])/MT_h_krp[j]
## NaP Current p MV_nap = 45 p Mg_nap = 0.02 p Mtemp_nap = 22
p Mth_m_nap = -47.8, Mk_m_nap = 3.1 p MT0_m_nap = 1.0
MT_m_nap = MT0_m_nap/MTADJF(Mtemp_nap) Mmnf_nap[1..40] = INFF(MV[j],Mth_m_nap,Mk_m_nap,0) Mm_nap[1..40](0) = 0 Mm_nap[1..40]' = (Mmnf_nap[j] - Mm_nap[j])/MT_m_nap
## NaS Current p MV_nas = 40 p Mg_nas = 0.11 p Mtemp_nas = 21
p Mth_m_nas = -16.0, Mk_m_nas = 9.4 p MT0_m_nas = 637.8 p MvT_m_nas = -33.5, MkT_m_nas = 26.3
MT_m_nas[1..40] = MTAUF_OMP(MV[j],MT0_m_nas,MvT_m_nas,MkT_m_nas)/MTADJF(Mtemp_nas) Mmnf_nas[1..40] = INFF(MV[j],Mth_m_nas,Mk_m_nas,0) Mm_nas[1..40](0) = 0 Mm_nas[1..40]' = (Mmnf_nas[j] - Mm_nas[j])/MT_m_nas[j]
### GPe Neurons ###
## Time constant calculations # sigma (Fujita) -> s GTAUF(VV,tau0,tau1,phi,s0,s1) = tau0 + (tau1-tau0)/(exp((phi-VV)/s0) + exp((phi-VV)/s1)) # For GPe NaP s gate GTAU_SF(VV,A,B,K) = (A*VV+B)/(1-exp((VV+B/A)/K))
# Capacitance, uF/cm^2 p GCm = 1
## All currents in uA/cm^2 # Applied current # Previously used for excitation, replaced with passive channel p GIapp = 0
## Leak Current; passive p GV_L = -60 # All conductances in mS/cm^2 p Gg_leak = .068
# Defaults: mi (min) = 0, ph (phi) = 0, s0,1 = 1
## Na Currents p GV_Na = 50 ## NaF Current p Gg_naf = 50
p Gth_m_naf = -39, Gk_m_naf = 5.0 p GT0_m_naf = 0.028, GT1_m_naf = 0.028 p Gph_m_naf = 0, Gmi_m_naf = 0.0 p Gs0_m_naf = 1, Gs1_m_naf = 1
p Gth_h_naf = -48, Gk_h_naf = -2.8 p GT0_h_naf = 0.25, GT1_h_naf = 4.0 p Gph_h_naf = -43, Gmi_h_naf = 0.0 p Gs0_h_naf = 10, Gs1_h_naf = -5.0
p Gth_s_naf = -40, Gk_s_naf = -5.4 p GT0_s_naf = 10, GT1_s_naf = 1000 p Gph_s_naf = -40, Gmi_s_naf = 0.15 p Gs0_s_naf = 18.3, Gs1_s_naf = -10
Gmnf_naf[1..8] = INFF(GV[j],Gth_m_naf,Gk_m_naf,Gmi_m_naf) Ghnf_naf[1..8] = INFF(GV[j],Gth_h_naf,Gk_h_naf,Gmi_h_naf) Gsnf_naf[1..8] = INFF(GV[j],Gth_s_naf,Gk_s_naf,Gmi_s_naf) Gm_T_naf[1..8] = GTAUF(GV[j], GT0_m_naf, GT1_m_naf, Gph_m_naf, Gs0_m_naf, Gs1_m_naf) Gh_T_naf[1..8] = GTAUF(GV[j], GT0_h_naf, GT1_h_naf, Gph_h_naf, Gs0_h_naf, Gs1_h_naf) Gs_T_naf[1..8] = GTAUF(GV[j], GT0_s_naf, GT1_s_naf, Gph_s_naf, Gs0_s_naf, Gs1_s_naf) Gm_naf[1..8](0) = 0.02 Gh_naf[1..8](0) = 0.97 Gs_naf[1..8](0) = 0.97 Gm_naf[1..8]' = (Gmnf_naf[j] - Gm_naf[j]) / Gm_T_naf[j] Gh_naf[1..8]' = (Ghnf_naf[j] - Gh_naf[j]) / Gh_T_naf[j] Gs_naf[1..8]' = (Gsnf_naf[j] - Gs_naf[j]) / Gs_T_naf[j]
## NaP Current p Gg_nap = 0.1
p Gth_m_nap = -57.7, Gk_m_nap = 5.7 p GT0_m_nap = 0.03, GT1_m_nap = 0.146 p Gph_m_nap = -42.6, Gmi_m_nap = 0.0 p Gs0_m_nap = 14.4, Gs1_m_nap = -14.4
p Gth_h_nap = -57, Gk_h_nap = -4 p GT0_h_nap = 10, GT1_h_nap = 17 p Gph_h_nap = -34, Gmi_h_nap = 0.154 p Gs0_h_nap = 26, Gs1_h_nap = -31.9
# s gate modulated by different eq's; # REMOVED in reduced version # p Gth_s_nap = -10, Gk_s_nap = -4.9 # p Gmi_s_nap = 0 # p GAa_s_nap = -.00000288 GBa_s_nap = -.000049 # p GAb_s_nap = .00000694 GBb_s_nap = .000447 # p GKa_s_nap = 4.63 GKb_s_nap = -2.63
Gmnf_nap[1..8] = INFF(GV[j],Gth_m_nap,Gk_m_nap,Gmi_m_nap) Ghnf_nap[1..8] = INFF(GV[j],Gth_h_nap,Gk_h_nap,Gmi_h_nap) #Gsnf_nap[1..8] = INFF(GV[j],Gth_s_nap,Gk_s_nap,Gmi_s_nap) Gm_T_nap[1..8] = GTAUF(GV[j], GT0_m_nap, GT1_m_nap, Gph_m_nap, Gs0_m_nap, Gs1_m_nap) Gh_T_nap[1..8] = GTAUF(GV[j], GT0_h_nap, GT1_h_nap, Gph_h_nap, Gs0_h_nap, Gs1_h_nap) #Gs_T_nap[1..8] = 1/(GTAU_SF(GV[j],GAa_s_nap,GBa_s_nap,GKa_s_nap)+GTAU_SF(GV[j],GAb_s_nap,GBb_s_nap,GKb_s_nap)) Gm_nap[1..8](0) = .48 Gh_nap[1..8](0) = .68 #Gs_nap[1..8](0) = .39 Gm_nap[1..8]' = (Gmnf_nap[j] - Gm_nap[j]) / Gm_T_nap[j] Gh_nap[1..8]' = (Ghnf_nap[j] - Gh_nap[j]) / Gh_T_nap[j] #Gs_nap[1..8]' = (Gsnf_nap[j] - Gs_nap[j]) / Gs_T_nap[j]
## K Currents p GV_K = -90
# Kv2 Current p Gg_kv2 = 0.1
p Gth_m_kv2 = -33.2, Gk_m_kv2 = 9.1 p GT0_


Rules and equations
- mt_m_kir = mt0_m_kir
- mt_m_kaf = mt0_m_kaf / mtadjf(mtemp_kaf, mq10, mtemp1)
- mt_h_kaf = mt0_h_kaf / mtadjf(mtemp_kaf, mq10, mtemp1)
- mt_m_nap = mt0_m_nap / mtadjf(mtemp_nap, mq10, mtemp1)
- (variable not named in the file) = (gc_ca50 / 10^6)^hcoeff
- mprate = 
- gprate = 
- fprate = 
- t = time

Functions
- max(x, y) = {x if x > y; otherwise y}
- min(x, y) = {x if x < y; otherwise y}
- heav(x) = {0 if x < 0; 0.5 if x = 0; 1 if x > 0}
- mod(x, y) = {x - y * ceiling(x / y) if x < 0 xor y < 0; otherwise x - y * floor(x / y)}
- inff(vv, theta, sigma, minx) = minx + (1 - minx) / (1 + exp((theta - vv) / sigma))
- mtadjf(temp0, mq10, mtemp1) = mq10^((mtemp1 - temp0) / 10)
- mtauf_omp(v, tau0, vtau, ktau) = tau0 / (exp((-(v - vtau)) / ktau) + exp((v - vtau) / ktau))
- gtauf(vv, tau0, tau1, phi, s0, s1) = tau0 + (tau1 - tau0) / (exp((phi - vv) / s0) + exp((phi - vv) / s1))
- gtau_sf(vv, a, b, k) = (a * vv + b) / (1 - exp((vv + b / a) / k))

Parameters
dd = 0; mq10 = 2.5; mtemp1 = 37; mcm = 1; miapp = 0; mv_l = -90; mg_leak = 0.075; mv_na = 55; mg_na = 35; mva_m_na = -28; mka_m_na = 1; mvb_m_na = -53
mkb_m_na = 18; mva_h_na = -51; mka_h_na = 20; mvb_h_na = -21; mkb_h_na = 1; mph_h_na = 5; mv_k = -90; mg_k = 6; mva_n_k = -27; mka_n_k = 1; mvb_n_k = -37; mkb_n_k = 80
mph_n_k = 5; mv_kir = -90; mg_kir = 0.15; mth_m_kir = -100; mk_m_kir = -10; mt0_m_kir = 0.01; mv_kaf = -73; mg_kaf = 0.09; mtemp_kaf = 22; mth_m_kaf = -33.1; mk_m_kaf = 7.5; mt0_m_kaf = 1
mth_h_kaf = -70.4; mk_h_kaf = -7.6; mt0_h_kaf = 25; mv_kas = -85; mg_kas = 0.32; mtemp_kas = 22; mth_m_kas = -25.6; mk_m_kas = 13.3; mt0_m_kas = 131.4; mvt_m_kas = -37.4; mkt_m_kas = 27.3; mth_h_kas = -78.8
mk_h_kas = -10.4; mvt_h_kas = -38.2; mkt_h_kas = 28; mv_krp = -77.5; mg_krp = 0.42; mtemp_krp = 22; mth_m_krp = -13.4; mk_m_krp = 12.1; mt0_m_krp = 206.2; mvt_m_krp = -53.9; mkt_m_krp = 26.5; mth_h_krp = -55
mk_h_krp = -19; mvt_h_krp = -38.2; mkt_h_krp = 28; mv_nap = 45; mg_nap = 0.02; mtemp_nap = 22; mth_m_nap = -47.8; mk_m_nap = 3.1; mt0_m_nap = 1; mv_nas = 40; mg_nas = 0.11; mtemp_nas = 21
mth_m_nas = -16; mk_m_nas = 9.4; mt0_m_nas = 637.8; mvt_m_nas = -33.5; mkt_m_nas = 26.3; gcm = 1; giapp = 0; gv_l = -60; gg_leak = 0.068; gv_na = 50; gg_naf = 50; gth_m_naf = -39
gk_m_naf = 5; gt0_m_naf = 0.028; gt1_m_naf = 0.028; gph_m_naf = 0; gmi_m_naf = 0; gs0_m_naf = 1; gs1_m_naf = 1; gth_h_naf = -48; gk_h_naf = -2.8; gt0_h_naf = 0.25; gt1_h_naf = 4; gph_h_naf = -43
gmi_h_naf = 0; gs0_h_naf = 10; gs1_h_naf = -5; gth_s_naf = -40; gk_s_naf = -5.4; gt0_s_naf = 10; gt1_s_naf = 1000; gph_s_naf = -40; gmi_s_naf = 0.15; gs0_s_naf = 18.3; gs1_s_naf = -10; gg_nap = 0.1
gth_m_nap = -57.7; gk_m_nap = 5.7; gt0_m_nap = 0.03; gt1_m_nap = 0.146; gph_m_nap = -42.6; gmi_m_nap = 0; gs0_m_nap = 14.4; gs1_m_nap = -14.4; gth_h_nap = -57; gk_h_nap = -4; gt0_h_nap = 10; gt1_h_nap = 17
gph_h_nap = -34; gmi_h_nap = 0.154; gs0_h_nap = 26; gs1_h_nap = -31.9; gv_k = -90; gg_kv2 = 0.1; gth_m_kv2 = -33.2; gk_m_kv2 = 9.1; gt0_m_kv2 = 0.1; gt1_m_kv2 = 3; gph_m_kv2 = -33.2; gmi_m_kv2 = 0
gs0_m_kv2 = 21.7; gs1_m_kv2 = -13.9; gth_h_kv2 = -20; gk_h_kv2 = -10; gt0_h_kv2 = 3400; gt1_h_kv2 = 3400; gph_h_kv2 = 0; gmi_h_kv2 = 0.2; gs0_h_kv2 = 1; gs1_h_kv2 = 1; gg_kv3 = 10; gth_m_kv3 = -26
gk_m_kv3 = 7.8; gt0_m_kv3 = 0.1; gt1_m_kv3 = 14; gph_m_kv3 = -26; gmi_m_kv3 = 0; gs0_m_kv3 = 13; gs1_m_kv3 = -12; gth_h_kv3 = -20; gk_h_kv3 = -10; gt0_h_kv3 = 7; gt1_h_kv3 = 33; gph_h_kv3 = 0
gmi_h_kv3 = 0.6; gs0_h_kv3 = 10; gs1_h_kv3 = -10; gg_kvs = 3; gth_m_kvs = -49; gk_m_kvs = 12.5; gt0_m_kvs = 0.25; gt1_m_kvs = 7; gph_m_kvs = -49; gmi_m_kvs = 0; gs0_m_kvs = 29; gs1_m_kvs = -29
gth_h_kvs = -83; gk_h_kvs = -10; gt0_h_kvs = 15; gt1_h_kvs = 100; gph_h_kvs = -83; gmi_h_kvs = 0; gs0_h_kvs = 10; gs1_h_kvs = -10; gg_kv7 = 0.15; gth_m_kv7 = -61; gk_m_kv7 = 19.5; gt0_m_kv7 = 6.7
gt1_m_kv7 = 100; gph_m_kv7 = -61; gmi_m_kv7 = 0; gs0_m_kv7 = 35; gs1_m_kv7 = -25; gv_hcn = -30; gg_hcn = 0.1; gth_m_hcn = -76.4; gk_m_hcn = -3.3; gt0_m_hcn = 0; gt1_m_hcn = 3625; gph_m_hcn = -76.4
gmi_m_hcn = 0; gs0_m_hcn = 6.56; gs1_m_hcn = -7.48; gv_ca = 130; gg_cah = 0.3; gth_m_cah = -20; gk_m_cah = 7; gt0_m_cah = 0.2; gt1_m_cah = 0.2; gph_m_cah = 0; gmi_m_cah = 0; gs0_m_cah = 1
gs1_m_cah = 1; gav = 3000; f = 96485; z = 2; gk_ca = 0.4; gc_ca0 = 0.01; gc_ca50 = 0.35; gc_ca_sat = 5; hcoeff = 4.6; gg_ksk = 0.4; gm_t0_ksk = 4; gm_t1_ksk = 76
fc = 1; fiapp = 0; fv_l = -70; fg_l = 0.25; fv_na = 50; fg_na = 112.5; fth_m_na = -24; fk_m_na = 11.5; fth_h_na = -58.3; fk_h_na = -6.7; ftt_h_na = -60; fkt_h_na = -12
fv_k = -90; fg_kv3 = 225; fth_n_kv3 = -12.4; fk_n_kv3 = 6.8; fta_n_kv3 = -14.6; fka_n_kv3 = -8.6; ftb_n_kv3 = 1.3; fkb_n_kv3 = 18.7; fg_kv1 = 0.1; fth_m_kv1 = -50; fk_m_kv1 = 20; fth_h_kv1 = -70
fk_h_kv1 = -6; ft_m_kv1 = 2; ft_h_kv1 = 150; v_i = -80; th_hg = -57.8; s_hg = 2; g_m2m = 0.14; a_m2m = 2; b_m2m = 0.13; th_g_m2m = 52; g_g2g = 0.13; a_g2g = 2
b_g2g = 0.09; th_g_g2g = 47; g_f2f = 0.11; a_f2f = 2; b_f2f = 0.18; th_g_f2f = 57; g_m2g = 0.1; a_m2g = 2; b_m2g = 0.09; th_g_m2g = 57; g_g2f = 0.13; a_g2f = 2
b_g2f = 0.09; th_g_g2f = 47; g_f2m = 0.15; a_f2m = 2; b_f2m = 0.1; th_g_f2m = 57; v_x = 0; g_x2g = 0.02; g_x2f = 0.095

Initial assignments
- None = ran(40) - 80
- None = ran(40) - 80
- None = ran(40) - 80